Antibiotics (cpd28698) in ModelSEED biochemistry

Formed in:
- H+ [inside] + Antibiotics [outside] <=> H+ [outside] + Antibiotics [inside] (rxn29492)
- Tetracycline [inside] + Antibiotics [outside] <=> Tetracycline [outside] + Antibiotics [inside] (rxn29729)